CEP72: innate immunity interactions
Curated in InnateDB. Organism: Homo sapiens.

CEP72 interacts with ATXN7 (physical association). affinity chromatography technology, PMID 21078624; pull down, epithelial cell, embryonic kidney cell line, PMID 21078624